FLNA
Type: protein
Organism: Homo sapiens
Identifier: P21333
Protein name: Filamin-A

Curated causal relations that act on it:
FBLIM1 (Filamin-binding LIM protein 1) up-regulates the activity of FLNA by binding.
  Evidence (PMID 24165133; Mus musculus, NIH-3T3 cell): Kindlin binds migfilin tandem LIM domains and regulates migfilin focal adhesion localization and recruitment dynamics. Two integrin-binding proteins present in FAs, kindlin-1 and kindlin-2, are important for integrin activation, FA formation, and signaling. By binding filamin, migfilin provides a link between kindlin and the actin cytoskeleton.

MAS1 (Proto-oncogene Mas) up-regulates the activity of FLNA by binding.
  Evidence (PMID 26460884; Homo sapiens): We further determined that GPCRs, AT1R, and MAS directly recruited FLNa and promoted its phosphorylation by cellular S/T kinases in an agonist-dependent manner. Our studies thus provide a structural framework for filamin in GPCR signaling, potentially regulating a variety of cellular responses. MAS likely binds filamin constitutively and hence leads to constitutive filamin phosphorylation. These results emphasize that it is the active receptor that mediates filamin phosphorylation by PKA or other cellular S/T kinases

ROR2 (Tyrosine-protein kinase transmembrane receptor ROR2) up-regulates FLNA by binding.
  Evidence (PMID 18667433; Homo sapiens): Additionally, the association of ror2 with the actin-binding protein filamin a is required for wnt5a-induced jnk activation and polarized cell migration.

PAK1 (Serine/threonine-protein kinase PAK 1) up-regulates FLNA by phosphorylation at Ser2152 (TRRRRAPsVANVGSH).
  Evidence (PMID 12198493; Homo sapiens): In flna, the pak1-binding site involves tandem repeat 23 in the carboxyl terminus and phosphorylation takes place on serine 2152.

PRKACA (cAMP-dependent protein kinase catalytic subunit alpha) up-regulates FLNA by phosphorylation at Ser2152 (TRRRRAPsVANVGSH).
  Evidence (PMID 15228085; Homo sapiens): Site-directed mutagenesis analysis indicated that serine 2152 is the unique substrate in the c-terminal region of abp for endogenously activated pka.

RPS6K (protein family: RPS6KA5, RPS6KA4, RPS6KA3, RPS6KA2, RPS6KA1) up-regulates FLNA by phosphorylation at Ser2152 (TRRRRAPsVANVGSH).
  Evidence (PMID 15024089; Homo sapiens, melanoma cell): We show that the n-terminal kinase domain of rsk phosphorylates flna on ser(2152) in response to mitogens

RPS6KA1 (Ribosomal protein S6 kinase alpha-1) up-regulates FLNA by phosphorylation at Ser2152 (TRRRRAPsVANVGSH).
  Evidence (PMID 15024089; Homo sapiens, melanoma cell): We show that the n-terminal kinase domain of rsk phosphorylates flna on ser(2152) in response to mitogens

STK38L (Serine/threonine-protein kinase 38-like) up-regulates the activity of FLNA by phosphorylation at Ser2152 (TRRRRAPsVANVGSH).
  Evidence (PMID 30568657; Homo sapiens): Activated Ndr2 Promotes FLNa Release From LFA-1. Taken together the data depicted in Figures xref and xref indicate that Ndr2 phosphorylates FLNa at S2152 both in vitro and in vivo .

GPIb-IX-V complex (complex: GP1BA, GP1BB, GP9, GP5) up-regulates the activity of FLNA by relocalization.
  Evidence (PMID 16293600; Homo sapiens): The cytoplasmic domain of GPIbα of the GPIb-IX-V complex binds to actin filaments through FLNa This immediately means that clustering of the GPIb-IX-V complex and anchoring of FLNa to actin filaments by activation could also increase avidity, which could withstand high shear stress.

calcium(2+) (small molecule) down-regulates the activity of FLNA by chemical inhibition.
  Evidence (PMID 27871158; Homo sapiens, blood platelet): Gelsolin is an actin binding protein that severs and caps the barbed-end actin filaments to prevent actin monomer exchange upon intracellular calcium increase in the initial step. Cofilin also binds to actin and contributes to the disassembly of actin filaments and the subsequent release of actin monomers. The actin cross-linking complex, GP1b/IX-filamin, translocates from the plasma membrane to the cytoskeleton during this step.

Calcineurin (complex: PPP3R1, PPP3CA) down-regulates FLNA by dephosphorylation at Ser2152 (TRRRRAPsVANVGSH).
  Evidence (PMID 16442073; Homo sapiens): We report that a purified c-terminal recombinant region of filamin is a suitable substrate for calcineurin in vitro. Furthermore, 1 microm cyclosporin a (csa), a specific calcineurin inhibitor, reduced the dephosphorylation of the recombinant fragment in 293ft cells

PP2B (protein family: PPP3CB, PPP3CC, PPP3CA) destabilizes FLNA by dephosphorylation.
  Evidence (PMID 16442073; Homo sapiens; inferred from 70% family members): Filamin is a phosphoprotein that organizes actin filaments into networks. We report that a purified C-terminal recombinant region of filamin is a suitable substrate for calcineurin  Mutagenesis analysis showed that a dephosphorylation step occurred in Ser 2152, which was previously shown to provide resistance to calpain cleavage when endogenous PKA is activated. In contrast, phosphorylation of Ser 2152 was recently reported to be necessary for membrane dynamic changes. In this regard, we found that CsA protects filamin in platelets from calpain degradation.

PPP3CA (Protein phosphatase 3 catalytic subunit alpha) down-regulates FLNA by dephosphorylation at Ser2152 (TRRRRAPsVANVGSH).
  Evidence (PMID 16442073; Homo sapiens): We report that a purified c-terminal recombinant region of filamin is a suitable substrate for calcineurin in vitro. Furthermore, 1 microm cyclosporin a (csa), a specific calcineurin inhibitor, reduced the dephosphorylation of the recombinant fragment in 293ft cells

PPP3CB (Serine/threonine-protein phosphatase 2B catalytic subunit beta isoform) destabilizes FLNA by dephosphorylation at Ser2152 (TRRRRAPsVANVGSH).
  Evidence (PMID 16442073; Homo sapiens): Filamin is a phosphoprotein that organizes actin filaments into networks. We report that a purified C-terminal recombinant region of filamin is a suitable substrate for calcineurin  Mutagenesis analysis showed that a dephosphorylation step occurred in Ser 2152, which was previously shown to provide resistance to calpain cleavage when endogenous PKA is activated. In contrast, phosphorylation of Ser 2152 was recently reported to be necessary for membrane dynamic changes. In this regard, we found that CsA protects filamin in platelets from calpain degradation.

PPP3CC (Serine/threonine-protein phosphatase 2B catalytic subunit gamma isoform) destabilizes FLNA by dephosphorylation at Ser2152 (TRRRRAPsVANVGSH).
  Evidence (PMID 16442073; Homo sapiens): Filamin is a phosphoprotein that organizes actin filaments into networks. We report that a purified C-terminal recombinant region of filamin is a suitable substrate for calcineurin  Mutagenesis analysis showed that a dephosphorylation step occurred in Ser 2152, which was previously shown to provide resistance to calpain cleavage when endogenous PKA is activated. In contrast, phosphorylation of Ser 2152 was recently reported to be necessary for membrane dynamic changes. In this regard, we found that CsA protects filamin in platelets from calpain degradation.

ASB2 (Ankyrin repeat and SOCS box protein 2) destabilizes FLNA by polyubiquitination.
  Evidence (PMID 18799729; Homo sapiens, HeLa cell): ASB2 is the specificity subunit of an E3 ubiquitin ligase complex and is proposed to exert its effects by regulating the turnover of specific proteins; however, no ASB2 substrates had been identified. Here, we report that ASB2 targets the actin-binding proteins filamin A and B for proteasomal degradation.

CAMK2G (Calcium/calmodulin-dependent protein kinase type II subunit gamma) acts, with unknown effect, on FLNA by phosphorylation at Ser2523 (VTGPRLVsNHSLHET).
  Evidence (PMID 11290523; pulmonary artery endothelial cell): Our TER experiments using a CaM peptide, which functions as a specific competitive inhibitor of nonmuscle filamin phosphorylation by CaM kinase II, strongly suggest that filamin phosphorylation is involved in endothelial cell barrier regulation, although the exact mechanism is not clear and consequent signaling events are not well understood.